MNXR193453: reaction in the MetaNetX namespace

Reaction: 4alpha-formyl-5alpha-cholest-7,24-dien-3beta-ol (MNXM10254) + 2 an oxidized b-type cytochrome (MNXM726594) + 2 H2O (WATER) = 4alpha-methylhydroxy-5alpha-cholest-7,24-dien-3beta-ol (MNXM10261) + 2 a reduced b-type cytochrome (MNXM726611) + O2 (MNXM735438)
Not balanced or not checked.
Compounds:
- 4alpha-formyl-5alpha-cholest-7,24-dien-3beta-ol (MNXM10254; metacycM:CPD-23714), C28H44O2, charge 0, SMILES CC(C)=CCC[C@@H](C)[C@H]1CC[C@H]2C3=CC[C@H]4[C@H](C=O)[C@@H](O)CC[C@]4(C)[C@H]3CC[C@]12C
- an oxidized b-type cytochrome (MNXM726594; metacycM:Cytochromes-B-Oxidized), C34H30FeN4O4*, charge -1, SMILES [*][Fe-]123N4C5=CC6=[N+]1C(=CC1=C(C=C)C(C)=C(C=C7C(C)=C(CCC(=O)[O-])C(=[N+]72)C=C4C(CCC(=O)[O-])=C5C)N13)C(C)=C6C=C
- H2O (WATER; mnx:WATER), H2O, charge 0, SMILES [H]O[H]
- 4alpha-methylhydroxy-5alpha-cholest-7,24-dien-3beta-ol (MNXM10261; metacycM:CPD-23713), C28H46O2, charge 0, SMILES CC(C)=CCC[C@@H](C)[C@H]1CC[C@H]2C3=CC[C@H]4[C@H](CO)[C@@H](O)CC[C@]4(C)[C@H]3CC[C@]12C
- a reduced b-type cytochrome (MNXM726611; metacycM:Cytochromes-B-Reduced), C34H30FeN4O4*, charge -2, SMILES [*][Fe-2]123N4C5=CC6=[N+]1C(=CC1=C(C=C)C(C)=C(C=C7C(C)=C(CCC(=O)[O-])C(=[N+]72)C=C4C(CCC(=O)[O-])=C5C)N13)C(C)=C6C=C
- O2 (MNXM735438; chebi:15379), O2, charge 0, SMILES O=O

The same reaction in each source database:
- MetaCyc RXN-21834: 4alpha-methylhydroxy-5alpha-cholest-7,24-dien-3beta-ol + 2 a ferrocytochrome b5 + dioxygen + 2 H+ => 4alpha-formyl-5alpha-cholest-7,24-dien-3beta-ol + 2 a ferricytochrome b5 + 2 H2O
